Organism: Erwinia amylovora ATCC 49946
Source: RegPrecise 3
Regulator type: Transcription factor
Regulation mode: repressor
Size: 3 genes in 3 operons
Method: comparative genomics reconstruction; positions are relative to the first gene's start codon

Regulated operons:
- fabB. Site: GGCGTACAACTGTAAGCT at -64 (score 6.3). Genes: fabB (EAM_2336): 3-oxoacyl-[acyl-carrier-protein] synthase I.
- fabA. Site: TGCTTACAACTGTAAGCT at -57 (score 5.8). Genes: fabA (EAM_1374): 3-hydroxydecanoyl-[acyl-carrier-protein] dehydratase.
- hyIII. Site: AGCTTACAAGTGTACTCT at -108 (score 5.9). Genes: hyIII (EAM_2786): COG1272: Predicted membrane protein, hemolysin III homolog.

Regulon: FabR regulon
Biological process: Fatty acid biosynthesis
Effector: Unsaturated acyl-ACP; Unsaturated acyl-CoA
Regulator family: TetR
Regulator locus tag: EAM_0144
Regulog: FabR - Enterobacteriales
